a carotenoid psi-end group (cpd37942) in ModelSEED biochemistry

formula C19H27R, charge 0; SMILES */C=C(C)/C=C/C=C(C)/C=C/C=C(\C)CCC=C(C)C

ChEBI 139114

Consumed in:
- a carotenoid psi-end group <=> a carotenoid epsilon-end group (rxn53930)
- a carotenoid psi-end group <=> a carotenoid beta-end derivative (rxn53931)